EC 3.4.24.12: envelysin

Other names: hatching enzyme; sea-urchin-hatching proteinase
Class: Hydrolases (EC 3.-.-.-) > Acting on peptide bonds (peptidases) (EC 3.4.-.-) > Metalloendopeptidases (EC 3.4.24.-)
Reaction catalysed:
- Hydrolysis of proteins of the fertilization envelope and dimethylcasein
Comments:
- Dissolves fertilization envelope in embryos of sea urchin.
- Belongs to peptidase family M10B.
Cofactors recorded on its proteins: Zn(2+) (2)

Swiss-Prot proteins (2 in 2 organisms):
- Hemicentrotus pulcherrimus (Sea urchin) (Strongylocentrotus pulcherrimus): P91953
- Paracentrotus lividus (Common sea urchin): P22757
